Organism: Acetivibrio thermocellus (strain ATCC 27405 / DSM 1237 / JCM 9322 / NBRC 103400 / NCIMB 10682 / NRRL B-4536 / VPI 7372) (Clostridium thermocellum)

Sub-pathway: 7,8-dihydroneopterin triphosphate from GTP
Step 1 of 1: GTP cyclohydrolase 1, gene folE (Cthe_2203), UniProt A3DHH6, EC 3.5.4.16
  GTP + H2O = 7,8-dihydroneopterin 3'-triphosphate + formate + H(+) [RHEA:17473]
  Evidence for the pathway: by sequence model

Pathway: 7,8-dihydroneopterin triphosphate biosynthesis (cofactor biosynthesis) in Acetivibrio thermocellus (strain ATCC 27405 / DSM 1237 / JCM 9322 / NBRC 103400 / NCIMB 10682 / NRRL B-4536 / VPI 7372) (Clostridium thermocellum).
